Target: SLC13A4
Organism: Homo sapiens
Identifier: Q9UKG4
Protein name: Solute carrier family 13 member 4

Regulation collected from pathway and interaction resources:
- AR (Androgen receptor) regulates transcription of SLC13A4 [HTRIdb; PMID 20610535]
- KLF7 (Krueppel-like factor 7) induces transcription of SLC13A4 [ExTRI, NTNU.Curated, TRRUST, DoRothEA confidence D; PMID 23485456]
- NFYA (Nuclear transcription factor Y subunit alpha) induces transcription of SLC13A4 [NTNU.Curated; PMID 23485456]
- SP1 (Transcription factor Sp1) induces transcription of SLC13A4 [ExTRI, NTNU.Curated, TRRUST, DoRothEA confidence D; PMID 23485456]
- ZIC2 (Zinc finger protein ZIC 2) induces transcription of SLC13A4 [ExTRI, NTNU.Curated, TRRUST, DoRothEA confidence D; PMID 23485456]

Intercellular roles and location: cell surface, receptor, transmembrane, transporter